Reaction: dTDP 1-ester with (6S)-5,6-dihydro-4-hydroxy-6-methyl-5-oxo-2H-pyran <-> dTDP 1-ester with 2,6-dideoxy-L-erythro-hexopyranos-3-ulose (SABIO-RK)